A drug

## Properties
  Formula: C31H44N2O10. 2HCl. H2O
  Exact mass: 694.2635
  Mol weight: 695.6256

## Efficacy
  Vasodilator (coronary)

## Targets
  SLC29A1 (ENT1)

Name of this drug: Dilazep dihydrochloride hydrate (JP18)
KEGG drug D02631
Also called: Dilazep dihydrochloride monohydrate; Irutep (TN)

## Classification
  Anatomical Therapeutic Chemical (ATC) classification > C CARDIOVASCULAR SYSTEM > C01 CARDIAC THERAPY > C01D VASODILATORS USED IN CARDIAC DISEASES > C01DX Other vasodilators used in cardiac diseases > C01DX10 Dilazep
  Therapeutic category of drugs in Japan > 2  Agents affecting individual organs > 21  Cardiovascular agents > 217  Vasodilators > 2171  Coronary dilators
  Target-based classification of drugs > Transporters > Solute carrier family > SLC29 > SLC29A1 (ENT1)
  Drugs listed in the Japanese Pharmacopoeia > Chemicals

## Comment
  Therapeutic category: 2171
  ATC code: C01DX10
  Chemical structure group: DG00237
  Product (DG00237): D02631<JP>

## Cross-references
  PubChem: 17396801
  LigandBox: D02631
